MNXR164757: very-long-chain enoyl-CoA reductase

Reaction: H(+) (MNXM1) + NADPH (MNXM738702) + trans-tetratriaconta-2-enoyl-CoA (MNXM819342) = NADP(+) (MNXM5) + tetratriacontanoyl-CoA (MNXM819339)
Mass and charge balanced.
Compounds:
- H(+) (MNXM1; mnx:PROTON), H, charge 1, SMILES [H+]
- NADPH (MNXM738702; chebi:57783), C21H26N7O17P3, charge -4, SMILES NC(=O)C1=CN([C@@H]2O[C@H](COP(=O)([O-])OP(=O)([O-])OC[C@H]3O[C@@H](N4C=NC5=C4N=CN=C5N)[C@H](OP(=O)([O-])[O-])[C@@H]3O)[C@@H](O)[C@H]2O)C=CC1
- trans-tetratriaconta-2-enoyl-CoA (MNXM819342; metacycM:CPD-22018), C55H96N7O17P3S, charge -4, SMILES CCCCCCCCCCCCCCCCCCCCCCCCCCCCCCC/C=C/C(=O)SCCNC(=O)CCNC(=O)[C@H](O)C(C)(C)COP(=O)([O-])OP(=O)([O-])OC[C@H]1O[C@@H](N2C=NC3=C2N=CN=C3N)[C@H](O)[C@@H]1OP(=O)([O-])[O-]
- NADP(+) (MNXM5; chebi:58349), C21H25N7O17P3, charge -3, SMILES NC(=O)C1=CC=C[N+]([C@@H]2O[C@H](COP(=O)([O-])OP(=O)([O-])OC[C@H]3O[C@@H](N4C=NC5=C4N=CN=C5N)[C@H](OP(=O)([O-])[O-])[C@@H]3O)[C@@H](O)[C@H]2O)=C1
- tetratriacontanoyl-CoA (MNXM819339; metacycM:CPD-22015), C55H98N7O17P3S, charge -4, SMILES CCCCCCCCCCCCCCCCCCCCCCCCCCCCCCCCCC(=O)SCCNC(=O)CCNC(=O)[C@H](O)C(C)(C)COP(=O)([O-])OP(=O)([O-])OC[C@H]1O[C@@H](N2C=NC3=C2N=CN=C3N)[C@H](O)[C@@H]1OP(=O)([O-])[O-]
EC numbers: 1.3.1.93 (very-long-chain enoyl-CoA reductase)

The same reaction in each source database:
- MetaCyc RXN-20347: tetratriacontanoyl-CoA + NADP+ <= trans-tetratriaconta-2-enoyl-CoA + NADPH + H+
